Reaction: H2O + alpha-N-Benzyloxycarbonyl-Ala-Ala-Ala-Arg-4-nitroanilide <-> 4-Nitroaniline + alpha-N-Benzyloxycarbonyl-Ala-Ala-Ala-Arg (SABIO-RK)

Bos taurus: Serine endopeptidases (EC 3.4.21), BDMD1 (P80219). Source: Duodenase, a new serine protease of unusual specificity from bovine duodenal mucosa. Purification and properties (PMID 7867648).
  H2O + alpha-N-Benzyloxycarbonyl-Ala-Ala-Ala-Arg-4-nitroanilide => 4-Nitroaniline + alpha-N-Benzyloxycarbonyl-Ala-Ala-Ala-Arg; tissue duodenum mucosa; rate law Michaelis-Menten; pH 8, 37 °C; kcat/Km(alpha-N-Benzyloxycarbonyl-Ala-Ala-Ala-Arg-4-nitroanilide) 218 M^-1 s^-1, kcat 0.024 s^-1, concentration(unknown compound) 7e-08 to 3e-07 M, Km(alpha-N-Benzyloxycarbonyl-Ala-Ala-Ala-Arg-4-nitroanilide) 0.0011 M